ATP7A: pathway-derived functional interactions
Reactome functional interaction network. Organism: Homo sapiens.

ATP7A acts on [catalysis] ATOX1, SOD3.
ATP7A is functionally linked, without direction, to [same complex] PDZD11.